MNXR106274: Mitochondrial Carrier (MC)

Reaction: cis-aconitate (MNXM1092518) [side 1] + phosphoenolpyruvate (MNXM73) [side 2] = cis-aconitate (MNXM1092518) [side 2] + phosphoenolpyruvate (MNXM73) [side 1]
Mass and charge balanced. Transport between compartments.
Compounds:
- cis-aconitate (MNXM1092518; chebi:16383), C6H3O6, charge -3, SMILES O=C([O-])/C=C(/CC(=O)[O-])C(=O)[O-]
- phosphoenolpyruvate (MNXM73; chebi:58702), C3H2O6P, charge -3, SMILES C=C(OP(=O)([O-])[O-])C(=O)[O-]
EC numbers: 2.A.29.7.2

The same reaction in each source database:
- BiGG r2394 (Mitochondrial Carrier (MC)): Phosphoenolpyruvate [mitochondrion] + Cis-aconitate(3-); (1Z)-prop-1-ene-1,2,3-tricarboxylat [cytosol] = Phosphoenolpyruvate [cytosol] + Cis-aconitate(3-); (1Z)-prop-1-ene-1,2,3-tricarboxylat [mitochondrion]
- VMH r2394: Phosphoenolpyruvate [cytosol] + cis-aconitate(3-) [mitochondrion] => Phosphoenolpyruvate [mitochondrion] + cis-aconitate(3-) [cytosol]
